UBE2E2
Type: protein
Organism: Homo sapiens
Identifier: Q96LR5
Protein name: Ubiquitin-conjugating enzyme E2 E2

Curated causal relations that act on it:
Ub:E1 (UBA1 substrate) (complex: UBA1, Ubiquitin) up-regulates the activity of UBE2E2 by ubiquitination.
  Evidence (PMID 34199813; Homo sapiens): The ubiquitination process is mediated sequentially by three classes of enzymes consisting of a Ub-activating enzyme E1, a Ub-conjugating enzyme E2, and a Ub ligase E3. Ub is first activated by E1 in an adenosine 5′-triphosphate (ATP)-dependent manner t

Ub:E1 (UBA6 substrate) (complex: UBA6, Ubiquitin) up-regulates the activity of UBE2E2 by ubiquitination.
  Evidence (PMID 34199813; Homo sapiens): The ubiquitination process is mediated sequentially by three classes of enzymes consisting of a Ub-activating enzyme E1, a Ub-conjugating enzyme E2, and a Ub ligase E3. Ub is first activated by E1 in an adenosine 5′-triphosphate (ATP)-dependent manner t